Apex1: innate immunity interactions
Curated in InnateDB. Organism: Mus musculus.

- Aicda interacts with Apex1 (physical association). coimmunoprecipitation, B cell, PMID 24097111